Caption: Example functional connectivity of a subgroup of CNS cholinergic neurons. Striatal cholinergic neurons (TANs) receive glutamatergic inputs from both cortex and intralaminar thalamus, as well as dopaminergic modulation from the substantia nigra pars compacta (SNc). Medium spiny neurons (MSNs), projection neurons in the striatum, express either type 1 or type 2 dopamine receptors (D1 or D2, respectively). Following thalamic stimulation, TANs generate a burst-pause pattern of activity that transiently and presynaptically inhibits thalamic and cortical excitation of D1 and D2 striatal MSNs through muscarinic receptor subtype M2 signaling. It also initiates a sustained, muscarinic receptor subtype M1-mediated facilitation of dendritic responsiveness in D2 MSNs: resulting in a bias of cortical and thalamic excitation toward D2 expressing, striatopallidal MSNs for the duration of the pause in TAN activity. The pause is dependent on dopaminergic signaling onto TANs. Functionally, thalamic excitation of TANs is thought to provide a window in which excitation of D2-expressing MSNs is enhanced, allowing for preferential recruitment of the striatopallidal pathway. Such wiring diagrams may serve as useful models to study subep-ChAT neuron connectivity. Distinct neuronal cell types and projection patterns are represented in different colors for clarity.
Paper: Cholinergic circuit control of postnatal neurogenesis . Brent Asrican, et al. Neurogenesis (Austin). 2016;3(1):e1127310. PMC4959609, F4
Pathway figure: Example functional connectivity of a subgroup of CNS cholinergic neurons
